iKS1317 (BioModels BIOMD0000001087): Fatty acid elongation
Organism: an unnamed organism
19 reactions and 8 genes.
The model assigns no subsystems; reactions are grouped by the KEGG pathway of their KEGG reaction, so a group may be only a fragment of its pathway.

reaction | equation | compartment | EC | gene rule | PMID
FACOAE160: fatty-acid-CoA thioesterase (hexadecanoate) | H2O + Palmitoyl-CoA (n-C16:0CoA) => CoA + H+ + Hexadecanoate (n-C16:0) | cytoplasm | 3.1.2.22 | SCG8A.07 or SCO2773 | -
ACACT2r: acetyl-CoA C-acyltransferase (butanoyl-CoA) (r) | Acetyl-CoA + Butanoyl-CoA <=> 3-Oxohexanoyl-CoA + CoA | cytoplasm | 2.3.1.16 | 2SCG61.06c or SC1C3.15c or SCO6701 or pcaF | -
HACD2: 3-hydroxyacyl-CoA dehydrogenase (3-oxohexanoyl-CoA) | 3-Oxohexanoyl-CoA + H+ + NADH <=> (S)-3-Hydroxyhexanoyl-CoA + NAD+ | cytoplasm | 1.1.1.35 | SC5F2A.15 | -
ECOAH2: 3-hydroxyacyl-CoA dehydratase (3-hydroxyhexanoyl-CoA) | (S)-3-Hydroxyhexanoyl-CoA <=> H2O + trans-Hex-2-enoyl-CoA | cytoplasm | 4.2.1.17 | SC5F2A.15 or SCD10.16 | -
ACACT3r: acetyl-CoA C-acyltransferase (hexanoyl-CoA) (r) | Acetyl-CoA + Hexanoyl-CoA (n-C6:0CoA) <=> 3-Oxooctanoyl-CoA + CoA | cytoplasm | 2.3.1.16 | 2SCG61.06c or SC1C3.15c or SCO6701 or pcaF | -
HACD3: 3-hydroxyacyl-CoA dehydrogenase (3-oxooctanoyl-CoA) | 3-Oxooctanoyl-CoA + H+ + NADH <=> (S)-3-Hydroxyoctanoyl-CoA + NAD+ | cytoplasm | 1.1.1.35 | SC5F2A.15 | -
ECOAH3: 3-hydroxyacyl-CoA dehydratase (3-hydroxyoctanoyl-CoA) | (S)-3-Hydroxyoctanoyl-CoA <=> H2O + trans-Oct-2-enoyl-CoA | cytoplasm | 4.2.1.17 | SC5F2A.15 or SCD10.16 | -
ACACT4r: acetyl-CoA C-acyltransferase (octanoyl-CoA) (r) | Acetyl-CoA + Octanoyl-CoA (n-C8:0CoA) <=> 3-Oxodecanoyl-CoA + CoA | cytoplasm | 2.3.1.16 | 2SCG61.06c or SC1C3.15c or SCO6701 or pcaF | -
HACD4: 3-hydroxyacyl-CoA dehydrogenase (3-oxodecanoyl-CoA) | 3-Oxodecanoyl-CoA + H+ + NADH <=> (S)-3-Hydroxydecanoyl-CoA + NAD+ | cytoplasm | 1.1.1.35 | SC5F2A.15 | -
ECOAH4: 3-hydroxyacyl-CoA dehydratase (3-hydroxydecanoyl-CoA) | (S)-3-Hydroxydecanoyl-CoA <=> trans-Dec-2-enoyl-CoA + H2O | cytoplasm | 4.2.1.17 | SC5F2A.15 or SCD10.16 | -
ACACT5r: acetyl-CoA C-acyltransferase (decanoyl-CoA) (r) | Acetyl-CoA + Decanoyl-CoA (n-C10:0CoA) <=> 3-Oxododecanoyl-CoA + CoA | cytoplasm | 2.3.1.16 | 2SCG61.06c or SC1C3.15c or SCO6701 or pcaF | -
HACD5: 3-hydroxyacyl-CoA dehydrogenase (3-oxododecanoyl-CoA) | 3-Oxododecanoyl-CoA + H+ + NADH <=> (S)-3-Hydroxydodecanoyl-CoA + NAD+ | cytoplasm | 1.1.1.35 | SC5F2A.15 | -
ECOAH5: 3-hydroxyacyl-CoA dehydratase (3-hydroxydodecanoyl-CoA) | (S)-3-Hydroxydodecanoyl-CoA <=> trans-Dodec-2-enoyl-CoA + H2O | cytoplasm | 4.2.1.17 | SC5F2A.15 or SCD10.16 | -
ACACT6r: acetyl-CoA C-acyltransferase (dodecanoyl-CoA) (r) | Acetyl-CoA + Dodecanoyl-CoA (n-C12:0CoA) <=> 3-Oxotetradecanoyl-CoA + CoA | cytoplasm | 2.3.1.16 | 2SCG61.06c or SC1C3.15c or SCO6701 or pcaF | -
HACD6: 3-hydroxyacyl-CoA dehydrogenase (3-oxotetradecanoyl-CoA) | 3-Oxotetradecanoyl-CoA + H+ + NADH <=> (S)-3-Hydroxytetradecanoyl-CoA + NAD+ | cytoplasm | 1.1.1.35 | SC5F2A.15 | -
ECOAH6: 3-hydroxyacyl-CoA dehydratase (3-hydroxytetradecanoyl-CoA) | (S)-3-Hydroxytetradecanoyl-CoA <=> H2O + trans-Tetradec-2-enoyl-CoA | cytoplasm | 4.2.1.17 | SC5F2A.15 or SCD10.16 | -
ACACT7r: acetyl-CoA C-acyltransferase (tetradecanoyl-CoA) (r) | Acetyl-CoA + Tetradecanoyl-CoA (n-C14:0CoA) <=> 3-Oxohexadecanoyl-CoA + CoA | cytoplasm | 2.3.1.16 | 2SCG61.06c or SC1C3.15c or SCO6701 or pcaF | -
HACD7: 3-hydroxyacyl-CoA dehydrogenase (3-oxohexadecanoyl-CoA) | 3-Oxohexadecanoyl-CoA + H+ + NADH <=> (S)-3-Hydroxyhexadecanoyl-CoA + NAD+ | cytoplasm | 1.1.1.35 | SC5F2A.15 | -
ECOAH7: 3-hydroxyacyl-CoA dehydratase (3-hydroxyhexadecanoyl-CoA) | (S)-3-Hydroxyhexadecanoyl-CoA <=> H2O + trans-Hexadec-2-enoyl-CoA | cytoplasm | 4.2.1.17 | SC5F2A.15 or SCD10.16 | -

Genes: SCG8A.07, SCO2773, 2SCG61.06c, SC1C3.15c, SCO6701, pcaF, SC5F2A.15, SCD10.16